greb1 (ZFIN:ZDB-GENE-070112-332)
GO-CAM causal activity model. Organism: Danio rerio.

Annotated activities:
- greb1 acts causally upstream of or within pituitary gland development [mutant phenotype: PMID 28606834]
- greb1 has no recorded molecular function [no data found: GO_REF:0000015]
- greb1 acts causally upstream of or within convergent extension [mutant phenotype: PMID 28606834]